Ndrg2 (MGI:MGI:1352498)
GO-CAM causal activity model. Organism: Mus musculus.

Annotated activities:
- Ndrg2 acts causally upstream of or within regulation of vascular endothelial growth factor production [PMID 19815093]
- Ndrg2 acts causally upstream of or within negative regulation of ERK1 and ERK2 cascade [PMID 19815093]
- Ndrg2 acts causally upstream of or within regulation of platelet-derived growth factor production [PMID 19815093]
- Ndrg2 acts causally upstream of or within negative regulation of cytokine production [PMID 19815093]
- Ndrg2 acts causally upstream of or within negative regulation of smooth muscle cell proliferation [PMID 16520977]
Other statements:
- Ndrg2 (located in cytoplasm) [PMID 16520977]
- Ndrg2 (located in nucleus (part of midbrain; part of glial cell)) [PMID 16520977]